Niemann Pick Type C2 Protein binds various lipids
Organism: Saccharomyces cerevisiae S288C
Type: Gene Ontology causal activity model

Activities:
1. phosphatidylcholine binding, enabled by NPC2 [PMID 33141558]
2. phosphatidylserine binding, enabled by NPC2 [PMID 33141558]
3. phosphatidylinositol binding, enabled by NPC2 [PMID 33141558]

Gene products: NPC2